Pathway figure: Hypoxia-inducible factor signaling pathway
Paper: Hypoxia in Bone Metastasis and Osteolysis. Vera M. Todd, et al. Cancer Lett. ;489:144-154. PMC7429356, F1
Automatic matches of the figure's words to Homo sapiens gene names (unchecked): HIF1A, ARNT, VHL, EPAS1, PDC

Caption: Under normoxic conditions, prolyl hydroxylase domain containing enzymes (PHDs) hydroxylate the hypoxia inducible factor alpha subunits (HIF1α and HIF2α). These hydroxylations allow the E3 ubituitin ligase von Hippen Lindau (VHL) to ubiquitinate HIF1α and HIF2α, leading to their proteasomal degradation. Under hypoxic conditions, the PHD enzymes are inactive, allowing HIF1α and HIF2α to accumulate in the cytoplasm. The alpha subunits will then dimerize with HIF1β, enter the nucleus, and bind to hypoxia response elements (HREs) in the DNA to act as transcription factors and drive the expression of hypoxia responsive genes.
